iSFxv_1172: Transport Inner Membrane
Organism: Shigella flexneri 2002017
6 reactions and 3 genes.

- Aminoimidazole-riboside [periplasm] ⇌ Aminoimidazole-riboside [cytosol]. Aminoimidazole riboside facilitated transport periplasm, no gene assigned.
- ATP [cytosol] + L Cystine [periplasm] + H2O [cytosol] → ADP [cytosol] + L Cystine [cytosol] + H+ [cytosol] + Phosphate [cytosol]. L cystine uptake via ABC system periplasm (EC 3.6.3.21), no gene assigned.
- L-tartrate [periplasm] ⇌ L-tartrate [cytosol]. Tartrate facilitated transport periplasm, no gene assigned.
- 4-Hydroxyphenylacetate [periplasm] + H+ [periplasm] → 4-Hydroxyphenylacetate [cytosol] + H+ [cytosol]. 4 hydroxyphenylacetate transport in via proton symport periplasm, encoded by SFxv_4772.
- (S)-Propane-1,2-diol [periplasm] ⇌ (S)-Propane-1,2-diol [cytosol]. (S)-Propane-1,2-diol facilitated transport (periplasm), encoded by glpF.
- 2 H+ [periplasm] + Oxaloacetate [periplasm] → 2 H+ [cytosol] + Oxaloacetate [cytosol]. Oxaloacetate transport via proton symport 2 H  periplasm, encoded by dctA.